FDPS (Farnesyl pyrophosphate synthase, P14324), Homo sapiens
============================================================

Lipid metabolism enzyme curated in SwissLipids (SLP:000001248). Curated reactions: 1.

1. geranyl diphosphate + isopentenyl diphosphate => (2E,6E)-farnesyl diphosphate + diphosphate (RHEA:19362)